lumisterol 3 (Homo sapiens): relations recorded in Recon X
Pathway Commons derived these pairs by rule from the database's reactions. Any PMIDs belong to those reactions, and may not test the pair.

lumisterol 3 is produced from previtamin D3 [PMID 6281884].
lumisterol 3 is used to produce previtamin D3 [PMID 6281884].